Curated chemical-gene interactions, Comparative Toxicogenomics Database
Organism: Homo sapiens

The compound results in decreased expression of mRNA:
- ADAMTS4, ALK, AOC3, ATP1B4, ATP6AP1, ATP6V0B, ATP6V0C, BMX, BRAF, CACNB1, CACNG4, CAMKK2, CCL16, CCN1, CD36, CDK16, CDK17, CDK8, COL1A1, COL4A6, COL5A1, CSK, CSNK1A1, CSNK2A2, DGKG, DGKQ, FGF17, FGFBP1, GP1BB, HGF, ICAM4, IGFBP4, INSIG1, ITGA10, ITGA3, ITGAX, JAK3, KCNA3, KCNC1, KCNQ4, KLF11, MAP3K14, MAP3K4, MAP4K4, MMP1, MST1R, MYO18A, NRCAM, P4HB, PECAM1, PFKP, PICK1, PKN1, PRKACA, PRKACG, PRKCB, PRKCQ, PRKD1, PRKG1, PRKG2, PTK2B, PTK6, SLC12A7, SLC13A2, SLC15A1, SLC1A1, SLC1A4, SLC2A4, SLC30A3, SLC30A4, SLC31A1, SLC39A1, SLC67A1-AS, SLC6A9, SLCO4A1, SMARCD1, STK17A, TBXAS1, TIMP1, ZAP70 (PMID 19000753)
- CYP1A1 (PMID 18541696)

The compound results in increased expression of mRNA:
- ABL1, ADAM17, ATP2A3, ATP2B1, ATP2B2, ATP5F1B, ATP5MF, ATP5MG, ATP5PO, ATP6AP2, ATP6V1A, CACNA1F, CACNA2D2, CDK6, CEACAM8, CLU, DGKB, DGKI, IGFBP5, INSL4, INSL5, ITGB7, KCNQ3, MAP2K6, MAP3K2, MAPKAPK3, MEGF8, MFAP2, MMP14, NOS3, NPY, PIK3R3, PLA2G2A, PLAU, PRKCD, PRKCI, S1PR4, SCN10A, SLC12A2, SLC14A2, SLC16A5, SLC17A5, SLC22A14, SLC23A1, SLCO2B1, STK38, TAP2, TROAP, VDAC2, VEGFD (PMID 19000753)
- CXCL8, IL6 (PMID 9344885)
- MUC5AC (PMID 10637131)

The compound results in increased activity of protein:
- CUX1, ETV4, IRF1, NEDD9, TP53, USF1 (PMID 19000753)
- ACO1 (PMID 16386771)

The compound results in increased expression of protein:
- CXCL8 (PMID 18464055)
- IL6 (PMID 9344885)
- NDRG1 (PMID 16386771)
- SLC2A1 (PMID 26039747)

The compound results in increased phosphorylation of protein:
- MAPK1, MAPK3 (PMID 16079071)

The compound affects the localization of protein:
- HIF1A (PMID 26039747)

Interactions in context:
- the compound inhibits the reaction [[AHR protein binds to ARNT protein] which binds to CYP1A1 promoter] (PMID 18541696)
- the compound inhibits the reaction [Tetrachlorodibenzodioxin results in increased expression of and results in increased activity of CYP1A1 protein] (PMID 18541696)
- the compound inhibits the reaction [Tetrachlorodibenzodioxin results in increased expression of CYP1A1 mRNA] (PMID 18541696)
- the compound results in increased expression of and results in increased activity of HIF1A protein (PMID 16386771)
- [Particulate Matter results in increased abundance of the compound] which results in increased expression of ICAM1 protein (PMID 26732377)
- [Air Pollutants results in increased abundance of the compound] which results in decreased methylation of IFNG promoter (PMID 28424066)
- [Air Pollutants results in increased abundance of the compound] which results in decreased methylation of IL4 promoter (PMID 28424066)
- [Titanium co-treated with the compound co-treated with Aluminum] results in increased expression of LITAF mRNA (PMID 17408380)
- [Air Pollutants results in increased abundance of the compound] which results in decreased methylation of NOS2 promoter (PMID 28424066)
- [Vanadates results in increased abundance of the compound] which results in decreased expression of PTGS1 protein (PMID 25398544)
- [N-(2-cyclohexyloxy-4-nitrophenyl)methanesulfonamide co-treated with [Vanadates results in increased abundance of the compound]] results in increased expression of PTGS2 protein (PMID 25398544)
- [Titanium co-treated with the compound co-treated with Aluminum] results in increased expression of TNF mRNA (PMID 17408380)
- [Particulate Matter results in increased abundance of the compound] which results in increased expression of VCAM1 protein (PMID 26732377)

Effects on cell and tissue processes:
- [Particulate Matter results in increased abundance of the compound] which results in increased inflammatory response, in Lung (PMID 27586245)
- the compound affects metabolic process, in Tooth (PMID 31551411)
- [Metals, Heavy results in increased abundance of the compound] which results in increased negative regulation of developmental growth, in Body Regions (PMID 35490160)
- benzyloxycarbonyl-leucyl-glutamyl-histidyl-aspartic acid fluoromethyl ketone inhibits the reaction [the compound results in increased positive regulation of apoptotic process], in A549 Cells (PMID 26039747)
- the compound results in increased positive regulation of apoptotic process, in A549 Cells (PMID 26039747)
- N-(2-cyclohexyloxy-4-nitrophenyl)methanesulfonamide inhibits the reaction [[[Vanadates results in increased abundance of the compound] which results in increased prostaglandin secretion] which results in increased secretion of Dinoprostone], in THP-1 Cells (PMID 25398544)
- [Vanadates results in increased abundance of the compound] which results in increased prostaglandin secretion, in THP-1 Cells (PMID 25398544)
- [[Vanadates results in increased abundance of the compound] which results in increased prostaglandin secretion] which results in increased secretion of Dinoprostone, in THP-1 Cells (PMID 25398544)
- the compound affects response to oxidative stress, in Urine (PMID 30529889)

Compound: Vanadium (MeSH D014639)
